Ethanol
Gallus gallus, Comparative Toxicogenomics Database, MeSH D000431

Ethanol results in decreased expression of mRNA:
- CCND1, EPAS1, FGF2, GPX4, KDR, VEGFA (PMID 26177723)
- BMP4, CDH7, FOXD3, MSX1, SNAI2 (PMID 28919490)
- COL10A1, COL2A1, MMP13, MMP9 (PMID 27112526)
- IGF1, SLC2A1, SLC2A3 (PMID 23907025)
- HIF1A, PDGFA (PMID 28789864)

Ethanol results in increased expression of mRNA:
- CDH1, CDH2, CDH6 (PMID 28919490)
- FGF1, FGF2, FLT4 (PMID 28789864)
- CDKN1A (PMID 26177723)

Ethanol results in decreased expression of protein:
- B3GAT1, CDH7, PAX7, TFAP2A (PMID 28919490)

Ethanol affects the expression of mRNA:
- CAT, SOD1, SOD2 (PMID 27112526)

Ethanol results in increased expression of protein:
- CDH2, CDH6 (PMID 28919490)

Ethanol results in decreased activity of protein:
- SOD1, SOD2 (PMID 26177723)

Ethanol results in increased expression of protein modified form:
- CASP3 (PMID 28919490)

Interactions in context:
- Ethanol affects the reaction [6-hydroxy-5-((p- sulfophenyl)azo)-2-naphthalenesulfonic acid disodium salt affects the polymerization of LYZ protein] (PMID 36058397)

Effects on cell and tissue processes:
- Ethanol results in decreased alkaline phosphatase activity, in Humerus (PMID 27112526)
- Ethanol affects the reaction [6-hydroxy-5-((p- sulfophenyl)azo)-2-naphthalenesulfonic acid disodium salt results in increased amyloid fibril formation] (PMID 36058397)
- Ethanol results in decreased angioblast cell migration, in Embryo, Nonmammalian, Stem Cells (PMID 28789864)
- Ethanol results in decreased angiogenesis, in Chick Embryo, Yolk Sac, Membranes (PMID 26177723)
- Ethanol results in increased apoptotic process, in Chick Embryo, Yolk Sac, Blood Vessels (PMID 26177723)
- Ethanol results in decreased bone development, in Humerus (PMID 27112526)
- Ethanol results in decreased bone development, in Radius (PMID 27112526)
- Ethanol results in decreased bone development, in Ulna (PMID 27112526)
- Ethanol results in decreased bone development, in Facial Bones (PMID 27112526)
- Ethanol results in decreased cartilage development, in Bone and Bones (PMID 27112526)
- Ethanol results in decreased cell migration involved in vasculogenesis, in Embryo, Nonmammalian, Hemangioblasts (PMID 28789864)
- Ethanol results in decreased cell population proliferation, in Bone and Bones (PMID 27112526)
- Ethanol results in decreased cell population proliferation, in Neural Crest (PMID 27112526)
- Ethanol results in decreased cell population proliferation, in Chick Embryo, Yolk Sac, Blood Vessels (PMID 26177723)
- Ethanol results in increased glutathione peroxidase activity, in Embryonic Structures (PMID 27112526)
- Ethanol results in increased glutathione peroxidase activity, in Chick Embryo, Yolk Sac, Membranes (PMID 26177723)
- Ethanol results in increased lipid catabolic process, in Embryonic Structures (PMID 27112526)
- Ethanol results in increased negative regulation of mesenchymal cell proliferation, in Neural Crest (PMID 28919490)
- Ethanol results in increased negative regulation of neural crest formation, in Neural Crest (PMID 28919490)
- Ethanol results in decreased neural crest cell delamination, in Neural Crest (PMID 28919490)
- Ethanol results in decreased neural crest cell migration, in Neural Crest (PMID 28919490)
- Ethanol results in increased positive regulation of mesenchymal cell apoptotic process, in Neural Crest (PMID 28919490)
- Ethanol results in increased reactive oxygen species biosynthetic process, in Bone and Bones (PMID 27112526)
- Ethanol results in decreased regulation of glucose metabolic process, in Chick Embryo (PMID 23907025)
- Ethanol results in decreased superoxide dismutase activity, in Chick Embryo, Yolk Sac (PMID 26177723)
- Ethanol results in increased superoxide dismutase activity, in Embryonic Structures (PMID 27112526)
- Ascorbic Acid inhibits the reaction [Ethanol results in decreased vasculogenesis], in Embryo, Nonmammalian (PMID 28789864)
- Ethanol results in decreased vasculogenesis, in Embryo, Nonmammalian (PMID 28789864)
